Nodulation (NOD)-like receptor signaling pathway (PM vs
Air Pollution and Atopic Dermatitis (AD): The Impact of Particulate Matter (PM10) on an AD Mouse-Model. Yu Ri Woo, et al. Int J Mol Sci. 2020 Sep;21(17):6079. PMC7503766, F7

Nodulation (NOD)-like receptor signaling pathway (PM vs. control). The orange star signifies genes with a p < 0.05. +p: phosphorylation; +u: ubiquitination; −u: de-ubiquitination; - - ->: activation.

Automatic matches of the figure's words to Homo sapiens gene names (unchecked): APP, 100187907, PEPE, TANK, IGH, INA, GAN
Automatic matches of the figure's words to Mus musculus gene names (unchecked): App, ap, Tank, Ps, cy, Igh, Ina, Gan
